MNXR194265: reaction in the MetaNetX namespace

Reaction: 4 AH2 + sn-3-O-(geranylgeranyl)glycerol 1-phosphate = sn-3-O-phytanylglycerol 1-phosphate + 4 A
Not balanced or not checked.

The same reaction in each source database:
- Rhea 64388: sn-3-O-phytanylglycerol 1-phosphate + 4 A = sn-3-O-(geranylgeranyl)glycerol 1-phosphate + 4 AH2
